Hypothetical OT signaling pathways targeting the nucleus and mitochondria in the cardiac cells
The Role of Oxytocin in Cardiovascular Protection. Marek Jankowski, et al. Front Psychol. 2020;11:2139. PMC7477297, F3

Schematic diagram of hypothetical OT signaling pathways targeting the nucleus and mitochondria in the cardiac cells. Multiple mechanisms stimulated by the OTR can contribute to the beneficial effects in cardiac cells. OTR activates GTP-binding proteins of the G alpha q/11 class, which stimulate phospholipase C activity, IP3 generation, and release of calcium from intracellular stores. Changes in calcium stimulate ANP release from cardiac atrial deposits and subsequent activation of particulate guanylyl cyclase and cGMP production. Activation of PI3K signaling pathway is also involved in cardioprotection. This results in phosphorylation and activation of AKT and NOS activation and NO production. NO stimulates soluble guanylyl cyclase also producing cGMP. cGMP has been linked to activate the mitochondrial mKATP channel. Activation of the PI3K/ERK1/2 pathways also leads to phosphorylation and inactivation of GSK. Inhibition of GSK has also been reported to inhibit the mPTP. Activation of the mKATP channels stimulates the inhibitory phosphorylation of GSK-3b and inhibits ROS production. NO also induces protein S-nitrosylation (SNO). SNO of the L-type calcium channel reduces calcium entry and the amount of calcium that enters the mitochondria. This inhibits the effect of calcium on the activation of the mPTP. SNO effects on complex I results in lowered production of ROS. In effect, these beneficial signaling pathways cause reduction in calcium and ROS triggers for mPTP. In addition, cGMP stimulates cGKIα, which interacts with mitochondrial large conductance calcium-activated potassium channel, stimulating potassium influx in mitochondria. This effect may lead closure of the mPTP and cardioprotection. ANP, atrial natriuretic peptide; NO, nitric oxide; OT, oxytocin; OTR, oxytocin receptor; ROS, reactive oxygen species. AC, adenylate cyclase; AMPK, AMP-activated protein kinase; AKT, protein kinase B; ANP, atrial natriuretic peptide; CaM, calmodulin; CaMKK, Ca2+ calmodulin-dependent protein kinase kinase; CaMK, Ca2+/calmodulin-dependent protein kinase; cGKI, cGMP-dependent protein kinase type Iα; cGMP, cyclic guanosine monophosphate (DAG) diacyl glycerol; (EC) endothelial cells; eEF2, elongation factor 2; ERK, extracellular signal-regulated kinases; GATA4, GATA binding protein 4; GSK3β, glycogen synthase kinase 3 beta; IP3, inositol 1,4,5-trisphosphate; JAK, Janus kinase; mBK, mitochondrial BKCa channel; MEK5, mitogen-activated protein kinase kinase 5; mKATP, mitochondrial KATP channels; MnSOD, manganese superoxide dismutase; NFAT, nuclear factor of activated T-cells; NOS, NO synthase; NPR-A, natriuretic peptide receptor A; pGC, particulate guanylyl cyclase; PIP2, phosphatidylinositol 4,5-bisphosphate; PKA, protein kinase A; PKC, protein kinase C; PKG, protein kinase G; PLC, phospholipase C; PI3K, phosphatidyl-3 kinase; mPTP, mitochondrial permeability transition pore; SNO, S-nitrosothiol; STAT3, signal transducer and activator of transcription 3; TKs, receptor tyrosine kinases.

Text mining of the figure suggests these Homo sapiens genes: STAT3, PGC, EEF2, MEF2C, GATA4, ELK1, GSK3B
Text mining of the figure suggests these Mus musculus genes: Stat3, Pgc, ras, gs, Gs, ac, Eef2, Bc1, Mef2c, Gata4, Gsk3b, pc, pk, sno
